Organism: Homo sapiens
Source: UniProt tissue, tissue

Members (4):
1. CLPB, DCANP1, HTR2B, SLC6A7

Category: Occipital cortex